Specific mechanism by which Sirtuins regulate the occurrence of osteoporosis
Role of sirtuins in obesity and osteoporosis: molecular mechanisms and therapeutic targets. Yikuan Du, et al. Cell Commun Signal. 2025;23(NA). PMC11724515, F2

The specific mechanism by which Sirtuins regulate the occurrence of osteoporosis. Nicotinamide activates SIRT1, increases SOD2 and decreases ROS, preventing bone loss. Resveratrol and thistle upregulate SIRT1 and promote bone formation through the Wnt signaling pathway. SIRT2 could down-regulate the expression of c-Fos and NFATc1 and inhibit the differentiation of BMDMs into osteoclasts, or up-regulate LRG1 to reduce the nuclear translocation of NF-κB p65 and inhibit osteoclast differentiation. SIRT3 enhances the activity of SOD2, promotes ATP production and osteoblast differentiation by PGC-1a/SOD2 signaling pathway. SIRT6 affects bone formation by affecting Runx2, Osx, ALP and OPG. SIRT7 promotes the depropionylation of Osx by SIRT1 and SIRT7 influences bone formation through the Wnt/β-catenin signaling pathway. Abbreviation: ROS, reactive oxygen species; SOD2, superoxide dismutase 2; bone marrow-derived monocytes, BMDMs; LRG1, α−2 glycoprotein 1; OPG, osteoprotegerin; ALP, alkaline phosphatase (https://gdp.renlab.cn/#/)

Possible Homo sapiens genes, matched automatically to the figure's text: SOD2, SIRT3, SIRT7, CTNNB1, RUNX2, SOST, SIRT2, NFATC1, ARX, AR, SIRT1
